An enzyme

[Reaction]
* S-adenosyl-L-methionine + adenine in DNA = S-adenosyl-L-homocysteine + N6-methyladenine in DNA

[Reactions in KEGG]
* S-Adenosyl-L-methionine + DNA adenine <=> S-Adenosyl-L-homocysteine + DNA 6-methylaminopurine (R02961)

[Substrates]
* S-adenosyl-L-methionine; adenine in DNA

[Products]
* S-adenosyl-L-homocysteine; N6-methyladenine in DNA

Name of this enzyme: site-specific DNA-methyltransferase (adenine-specific)
EC 2.1.1.72
Class: Transferases > Transferring one-carbon groups > Methyltransferases
Systematic name: S-adenosyl-L-methionine:adenine in DNA N6-methyltransferase
Also called: modification methylase; restriction-modification system

[Comment]
* This is a large group of enzymes, most of which form so-called 'restriction-modification systems' with nucleases that possess similar site specificity [the nucleases are listed as either EC 3.1.21.3 (type 1 site-specific deoxyribonuclease), EC 3.1.21.4 (type II site-specific deoxyribonuclease) or EC 3.1.21.5 (type III site-specific deoxyribonuclease)]. A complete listing of all of these enzymes has been produced by R.J. Roberts and is available on-line at http://rebase.neb.com/rebase/rebase.html.

[Orthologs]
* adenine-specific DNA-methyltransferase (K07318)
* Straboviridae DNA adenine methylase (DAM, K26414)
* Phycodnaviridae type II methyltransferase M.CviAII (CVIAIIM, K27990)
* type I restriction enzyme M protein (hsdM, K03427): E. coli hsdM
* modification methylase (ccrM, K13581)
* N(6)-adenine-specific DNA methyltransferase (METTL4, K24174): human METTL4
* adenine-specific DNA-methyltransferase (yhdJ, K07319): E. coli yhdJ
* DNA adenine methylase (dam, K06223): E. coli dam
* adenine-specific DNA-methyltransferase (K07317)
* adenine-specific DNA-methyltransferase (mod, K07316)
* site-specific DNA-methyltransferase (adenine-specific) (K00571)

[History]
* EC 2.1.1.72 created 1984

[References]
* Kessler C and Manta V. Specificity of restriction endonucleases and DNA modification methyltransferases a review (Edition 3). Gene 92:1-248 (1990) PMID:2172084
* Roberts RJ. Restriction enzymes and their isoschizomers. Nucleic Acids Res 18 Suppl:2331-65 (1990) PMID:2159140
* Yuan R. Structure and mechanism of multifunctional restriction endonucleases. Annu Rev Biochem 50:285-319 (1981) PMID:6267988
